EC 2.3.1.103: sinapoylglucose--sinapoylglucose O-sinapoyltransferase

Reaction catalysed:
- 2 1-O-(trans-sinapoyl)-beta-D-glucose = 1,2-di-O-sinapoyl beta-D-glucose + D-glucose
Class: Transferases (EC 2.-.-.-) > Acyltransferases (EC 2.3.-.-) > Transferring groups other than amino-acyl groups (EC 2.3.1.-)
Rhea reactions: 2 1-O-(trans-sinapoyl)-beta-D-glucose = 1,2-di-O-sinapoyl beta-D-glucose + D-glucose (RHEA:22664)

Swiss-Prot proteins (3 in 1 organisms):
- Arabidopsis thaliana (Mouse-ear cress): SCPL13 (Q8H780), SCPL8 (Q8RUW5), SCPL9 (O64811)
